# CTP:1L-myo-inositol 1-phosphate cytidylyltransferase
KEGG reaction R09669

Equation:
CTP + 1D-myo-Inositol 3-phosphate <=> Diphosphate + CDP-1L-myo-inositol

Compounds:
- Diphosphate (C00013, H4P2O7)
- CTP (C00063, C9H16N3O14P3)
- 1D-myo-Inositol 3-phosphate (C04006, C6H13O9P)
- CDP-1L-myo-inositol (C19794, C15H25N3O16P2)

Substrate-product pairs:
- 1D-myo-Inositol 3-phosphate / CDP-1L-myo-inositol (RC00002)

Pathways:
- Inositol phosphate metabolism (map00562)
- Metabolic pathways (map01100)

Enzymes:
- 1L-myo-inositol 1-phosphate cytidylyltransferase (EC 2.7.7.74)

Orthologs:
- 1L-myo-inositol 1-phosphate cytidylyltransferase (ipct, K07281)
- 1L-myo-inositol 1-phosphate cytidylyltransferase / CDP-L-myo-inositol myo-inositolphosphotransferase (K23992)

Cross-references:
- RHEA: 30650
